Organism: Bacteroidaceae
Source: RegPrecise 3
Regulator type: Transcription factor
Regulation mode: activator
Genomes: Bacteroides thetaiotaomicron VPI-5482 (9 genes); Bacteroides vulgatus ATCC 8482 (6 genes); Bacteroides eggerthii DSM 20697 (7 genes); Bacteroides dorei DSM 17855 (6 genes); Bacteroides plebeius DSM 17135 (5 genes); Bacteroides cellulosilyticus DSM 14838 (3 genes)
Most common sites: CGTCCACCCTATAAAACCGTTTGTCCACCC, TGTCCACCCTTTAAGCGATATTGTCCACCT, TATCCACCTCGAAAATTCATTTGTCCACCT, TGTCCACCAATCGTGTTCGTATGTCCACCT, TGTCCACCTTAAAAGGTCATATATCCACCT, TCTCTACACTTAAAATTCGTTTATCCACCT

Regulated gene orthologs, most conserved first:
- abf2 (Alpha-N-arabinofuranosidase (EC 3.2.1.55)): 6 of 6 genomes (BT0368, BVU_1001, BACEGG_01543, BACDOR_01715, BACPLE_00641, BACCELL_05303)
- abn2 (Arabinan endo-1,5-alpha-L-arabinosidase): 5 of 6 genomes (BT0367, BVU_1002, BACEGG_01542, BACDOR_01716, BACCELL_05304)
- susC_Ara-3 (TonB-dependent outer membrane transporter of arabinan oligosaccharides): 4 of 6 genomes (BVU_1005, BACEGG_01540, BACDOR_01719, BACPLE_00643)
- susD_Ara-3 (Outer membrane polysaccharide binding protein for arabinan oligosaccharides): 4 of 6 genomes (BVU_1006, BACEGG_01539, BACDOR_01720, BACPLE_00644)
- abn3 (Arabinan endo-1,5-alpha-L-arabinosidase): 4 of 6 genomes (BVU_1008, BACEGG_01537, BACDOR_01722, BACPLE_00646)
- GH43 (Hypothetical glycoside hydrolase, family 43, similar to arabinosidase): 3 of 6 genomes (BT0369, BACEGG_01544, BACCELL_05302)
- lamG (Concanavalin A-like lectins/glucanases superfamily): 1 of 6 genomes (BT0365)
- susC_Ara-1 (TonB-dependent outer membrane transporter of arabinan oligosaccharides): 1 of 6 genomes (BT0364)
- susD-Ara-1 (Outer membrane polysaccharide binding protein for arabinan oligosaccharides): 1 of 6 genomes (BT0363)
- susC_Ara-2 (TonB-dependent outer membrane transporter of arabinan oligosaccharides): 1 of 6 genomes (BT0362)
- susD_Ara-2 (Outer membrane polysaccharide binding protein for arabinan oligosaccharides): 1 of 6 genomes (BT0361)
- abn1 (Arabinan endo-1,5-alpha-L-arabinosidase): 1 of 6 genomes (BT0360)

Regulog: HTCS_Ara-1 - Bacteroidaceae
Biological process: Arabinan utilization
Effector: Arabinan
Regulator family: [Other]
